Tissue Factor-Factor VIIa Complex Triggers Protease Activated Receptor 2-Dependent Growth Factor Release and Migration in Ovarian Cancer
Tissue Factor-Factor VIIa Complex Triggers Protease Activated Receptor 2-Dependent Growth Factor Release and Migration in Ovarian Cancer. Alice Chanakira, et al. Gynecol Oncol. ;145(1):167-175. PMC5359044, F6

Formation of TF-FVIIa complex (on TF-containing MP) triggers thrombin generation via the extrinsic coagulation pathway and PAR-2 signaling in EOC cells. Local thrombin generation activates PAR-1 on EOC, triggering cellular proliferation. Direct PAR-2 activation by TF-FVIIa results in VEGF-A (and other growth factor) release by EOC cells, promoting ascites formation, angiogenesis and tumor migration/invasion.
